Organism: Homo sapiens

Regulation collected from pathway and interaction resources:
- [this gene product] ([this gene product]) activates [this gene product] [HINT, HPRD, HPRD-phos, NetPath, PhosphoSite, SIGNOR, SPIKE, dbPTM, iPTMnet, phosphoELM; PMID 10831594, 10867018, 11741879, 12628923, 19135240, 18669648, 19413330, 19664994, 10473617, 11948398, 15024053, 15383279, 8885868, 11401472, 11912133, 14607845, 15226414, 16563698, 18703509, 19029298, 19767773, 21209314, 21285358, 22981988, 24643961, 27127886, 19369195]
- PKD1 (Polycystin-1) acts on [this gene product] [HPRD, Kinexus, PhosphoSite, Sparser, iPTMnet, phosphoELM; PMID 10473617, 10867018, 11514571, 11741879, 12407104, 12477719, 14963034, 15590638, 15755722, 16563698, 17242355, 2407104, 28577984]
- ABL1 (Tyrosine-protein kinase ABL1) activates [this gene product] [BEL-Large-Corpus, HPRD, KEGG-MEDICUS, Kinexus, Li2012, PhosphoPoint, PhosphoSite, REACH, RLIMS-P, SIGNOR, SPIKE, Sparser, iPTMnet, phosphoELM; PMID 12637538, 12505989, 16891660, 15024053, 15212693, 23329794, 23717204, 28174535, 29933512, 20841568]
- PRKCA (Protein kinase C alpha type) activates [this gene product] [BEL-Large-Corpus, HPRD, Kinexus, NetworKIN, PhosphoNetworks, PhosphoSite, SIGNOR, Wang, iPTMnet, phosphoELM; PMID 10867018, 11741879, 11948398, 15024053, 15383279, 17570479, 18337243, 10197446, 15212693]
- PRKCD (Protein kinase C delta type) activates [this gene product] [BEL-Large-Corpus, HPRD, Kinexus, PhosphoNetworks, PhosphoSite, REACH, SIGNOR, iPTMnet, phosphoELM; PMID 10867018, 11741879, 11948398, 15024053, 15383279, 21726532, 15212693, 23109817]
- SRC (Proto-oncogene tyrosine-protein kinase Src) activates [this gene product] [HPRD, Kinexus, PhosphoPoint, PhosphoSite, REACH, SIGNOR, Sparser, Wang, iPTMnet, phosphoELM; PMID 12637538, 17804414, 28842658, 12505989, 28174535, 28361035, 29933512]
- PRKCH (Protein kinase C eta type) activates [this gene product] [HPRD, HPRD-phos, Kinexus, PhosphoNetworks, PhosphoPoint, PhosphoSite, SIGNOR, iPTMnet, phosphoELM; PMID 10867018, 11741879, 11948398, 15024053, 15383279, 10197446]
- PRKCH (PRKCH upstream open reading frame 2) activates [this gene product] [HPRD, HPRD-phos, Kinexus, PhosphoNetworks, PhosphoPoint, PhosphoSite, SIGNOR, iPTMnet, phosphoELM; PMID 10867018, 11741879, 11948398, 15024053, 15383279, 10197446]
- YWHAQ (14-3-3 protein theta) activates [this gene product] [HINT, HPRD, SPIKE, SignaLink3; PMID 10092600, 10831594, 16713569, 23331499]
- MAPK13 (Mitogen-activated protein kinase 13) inhibits [this gene product] [SIGNOR, SPIKE, dbPTM, iPTMnet; PMID 19135240, 19369195, 19413330]
- PRKCE (Protein kinase C epsilon type) activates [this gene product] [HINT, HPRD, PhosphoPoint, PhosphoSite, RLIMS-P, Wang, iPTMnet, phosphoELM; PMID 10092595, 19011111, 12407104]
- PRKD3 (Serine/threonine-protein kinase D3) acts on [this gene product] [HINT, HPRD, PhosphoSite, iPTMnet, phosphoELM; PMID 32707033, 33961781, 35271311]
- DAPK1 (Death-associated protein kinase 1) activates [this gene product] [REACH, SPIKE, Sparser; PMID 21353277, 17703233]
- AKT1 (RAC-alpha serine/threonine-protein kinase) acts on [this gene product] [NetworKIN, Wang; PMID 17570479]
- PPP1CA (Serine/threonine-protein phosphatase PP1-alpha catalytic subunit) acts on [this gene product] [DEPOD; PMID 9507012]
- PPP1CB (Serine/threonine-protein phosphatase PP1-beta catalytic subunit) acts on [this gene product] [DEPOD; PMID 9507012]
- PPP1CC (Serine/threonine-protein phosphatase PP1-gamma catalytic subunit) acts on [this gene product] [DEPOD; PMID 9507012]
- PPP2CA (Serine/threonine-protein phosphatase 2A catalytic subunit alpha isoform) inhibits [this gene product] [DEPOD, Wang; PMID 9507012]
- PPP2CB (Serine/threonine-protein phosphatase 2A catalytic subunit beta isoform) acts on [this gene product] [DEPOD; PMID 9507012]
- SYK (Tyrosine-protein kinase SYK) activates [this gene product] [HPRD, NetPath, SPIKE, Wang; PMID 8885868]
- Signalling regulators without a cited paper, each acts on [this gene product]: A0A173G4P4 [iPTMnet]; PRKACA [PhosphoSite, iPTMnet]; PRKCG [HPRD, PhosphoSite, phosphoELM]
- Signalling regulators without a cited paper, each activates [this gene product]: ABL2 [KEGG-MEDICUS]; CCK, DGKZ, FYN, GPR160, IRS1, LYN, NTS, PDPK1, RAC1, RHOA [Wang]; PRKCB [HPRD, PhosphoSite, Wang, phosphoELM]; PRKCZ [Wang, iPTMnet]
- Signalling regulators without a cited paper, each inhibits [this gene product]: CAPN1, CAPN2 [Wang]
- FOXP3 (Forkhead box protein P3) regulates transcription of [this gene product] [HTRIdb; PMID 20554955]
- Small molecules without a cited paper, each acts on [this gene product]: 9829523 [CancerDrugsDB]
- Phosphorylation at Tyr95 by SRC [KEA, PhosphoSite, SIGNOR, Sparser, phosphoELM; PMID 17804414, 28174535, 28361035, 29933512]
- Phosphorylation at Ser205 by [this gene product] [HPRD, KEA, PhosphoSite, SIGNOR, phosphoELM; PMID 10867018, 19664994]; PKD1 [HPRD, KEA, PhosphoSite, phosphoELM; PMID 10867018, 15755722]
- Phosphorylation at Ser249 by PRKCA [HPRD, KEA, PhosphoSite, phosphoELM; PMID 10867018]; PRKCD [HPRD, PhosphoSite, phosphoELM]; PRKCE [HPRD, PhosphoSite, phosphoELM]; PRKCB [HPRD, PhosphoSite, phosphoELM]; PRKCG [HPRD, PhosphoSite, phosphoELM]
- Phosphorylation at Ser397 by MAPK13 [dbPTM; PMID 19135240, 19369195, 19413330]
- Phosphorylation at Ser401 by MAPK13 [dbPTM; PMID 19135240, 19369195, 19413330]
- Phosphorylation at Ser412 by PRKCA [PhosphoSite]; PRKCD [PhosphoSite]
- Phosphorylation at Ser421 by PRKACA [PhosphoSite]
- Phosphorylation at Tyr432 by ABL1 [HPRD, KEA, PhosphoSite, SIGNOR, phosphoELM; PMID 12637538]; SRC [HPRD, KEA, PhosphoSite, SIGNOR, phosphoELM; PMID 12637538]
- Phosphorylation at Tyr463 by ABL1 [BEL-Large-Corpus, HPRD, KEA, Li2012, PhosphoSite, REACH, RLIMS-P, SIGNOR, Sparser, phosphoELM; PMID 12505989, 12637538, 15024053, 15212693, 23329794, 23717204, 28174535, 29933512]; SRC [HPRD, KEA, PhosphoSite, REACH, SIGNOR, Sparser, phosphoELM; PMID 12637538, 12505989, 29933512]
- Phosphorylation at Tyr502 by ABL1 [HPRD, KEA, PhosphoSite, SIGNOR, phosphoELM; PMID 12637538]; SRC [HPRD, KEA, PhosphoSite, SIGNOR, phosphoELM; PMID 12637538]
- Phosphorylation at Ser738 by PRKCA [BEL-Large-Corpus, HPRD, KEA, PhosphoNetworks, PhosphoSite, SIGNOR, phosphoELM; PMID 10867018, 11741879, 11948398, 15024053, 15383279, 17570479, 10197446, 15212693]; PRKCH [HPRD, KEA, PhosphoNetworks, PhosphoSite, SIGNOR, phosphoELM; PMID 10867018, 11741879, 11948398, 15024053, 15383279, 10197446]; PRKCH [HPRD, KEA, PhosphoNetworks, PhosphoSite, SIGNOR, phosphoELM; PMID 10867018, 11741879, 11948398, 15024053, 15383279, 10197446]; PRKCD [HPRD, KEA, PhosphoSite, REACH, SIGNOR, phosphoELM; PMID 10867018, 11741879, 11948398, 15024053, 15383279, 23109817]; [this gene product] [HPRD, KEA, PhosphoSite, RLIMS-P, SIGNOR, phosphoELM; PMID 10867018, 11741879, 11948398, 15024053, 15383279, 22227248]; PKD1 [KEA; PMID 11741879]; PRKD3 [HPRD, PhosphoSite, phosphoELM]; PRKCE [HPRD, PhosphoSite, phosphoELM]
- Phosphorylation at Ser742 by [this gene product] [HPRD, KEA, PhosphoSite, RLIMS-P, SIGNOR, phosphoELM; PMID 10867018, 18669648, 11741879, 11948398, 15024053, 15383279, 18337243, 19029298, 20444281, 20725733, 21132013, 22227248, 28174535]; PRKCA [BEL-Large-Corpus, HPRD, KEA, PhosphoNetworks, PhosphoSite, SIGNOR, phosphoELM; PMID 10867018, 11741879, 11948398, 15024053, 15383279, 17570479, 10197446, 15212693]; PRKCH [HPRD, KEA, PhosphoSite, SIGNOR, phosphoELM; PMID 10867018, 11741879, 11948398, 15024053, 15383279, 10197446]; PRKCH [HPRD, KEA, PhosphoSite, SIGNOR, phosphoELM; PMID 10867018, 11741879, 11948398, 15024053, 15383279, 10197446]; PRKCD [BEL-Large-Corpus, HPRD, KEA, PhosphoNetworks, PhosphoSite, SIGNOR, phosphoELM; PMID 10867018, 11741879, 11948398, 15024053, 15383279, 15212693]; PRKCE [HPRD, PhosphoSite, RLIMS-P, phosphoELM; PMID 12407104]; PKD1 [KEA; PMID 11741879]; PRKD3 [HPRD, PhosphoSite, phosphoELM]
- Phosphorylation at Ser910 by [this gene product] [HPRD, KEA, PhosphoSite, REACH, RLIMS-P, SIGNOR, Sparser, phosphoELM; PMID 10867018, 19413330, 10473617, 11741879, 10859332, 11245610, 11832328, 15738054, 15824133, 16098040, 17485491, 18164589, 19029298, 19135240, 19794144, 19875622, 20177824, 20444281, 20725733, 21132013, 21209314, 21292998, 21696630, 22582392, 24219103, 25080487, 25874616, 25889812, 26304723, 26443497, 27127886, 28174535, 28228588, 28577984, 14607845, 16563698]; PKD1 [HPRD, KEA, PhosphoSite, Sparser, phosphoELM; PMID 10473617, 10867018, 11741879, 16563698, 28577984]
- Binding partners, no direction known: YWHAZ [HINT, InnateDB; PMID 12893243, 35271311]

Intercellular roles and location: intracellular, plasma membrane, receptor
NetPath pathways: B cell receptor (BCR); Epidermal growth factor receptor (EGFR); Gastrin; T Cell Receptor (TCR)
SignaLink pathways: Receptor tyrosine kinase

Target: PRKD1
Identifier: Q15139
Protein name: Serine/threonine-protein kinase D1